EC 1.5.1.21, Delta1-piperideine-2-carboxylate reductase (SABIO-RK enzyme)
Other names: L-pipecolate:NADP+ 2-oxidoreductase; 1,2-didehydropipecolate reductase; P2C reductase; 1,2-didehydropipecolic reductase
Class: Oxidoreductases > Acting on the CH-NH group of donors > With NAD(+) or NADP(+) as acceptor

Reactions measured:
- NAD+ + L-Pipecolate <-> NADH + H+ + delta1-Piperideine-2-carboxylate
- NADP+ + L-Pipecolate <-> H+ + NADPH + delta1-Piperideine-2-carboxylate
- L-Proline + NADP+ <-> H+ + NADPH + 1-Pyrroline-2-carboxylate